Regulon: NtrC regulon
Organism: Salmonella typhimurium LT2
Source: RegPrecise 3
Regulator type: Transcription factor
Regulation mode: activator (repressor)
Size: 21 genes in 7 operons
Method: comparative genomics reconstruction; positions are relative to the first gene's start codon
Biological process: Nitrogen assimilation
Effector: Phosphorylated NtrB, signal histidine kinase
Regulator family: Fis
Regulator locus tag: STM4005
Regulog: NtrC - Enterobacteriales

Regulated operons:
- ntrB-ntrC. Site: TGCACTAAAATGGTGCA at -39 (score 6.1). Genes: ntrB (STM4006): Nitrogen regulation protein NR(II) (EC 2.7.3.-); ntrC (STM4005): Nitrogen regulation protein NR(I), Fis family.
- glnA. Sites: TGCACCAATGTGGTGCT at -224 (score 5.5); AGCACTATTTTGGTGCA at -192 (score 5.2). Genes: glnA (STM4007): Glutamine synthetase type I (EC 6.3.1.2).
- astC-astA-astD-astB-astE. Sites: AGCGCGAAAATGGCACG at -334 (score 3.2); TGCGCCAGAACGGGGCG at -304 (score 4.1). Genes: astC (STM1303): Succinylornithine transaminase (EC 2.6.1.81); astA (STM1304): Arginine N-succinyltransferase (EC 2.3.1.109); astD (STM1305): Succinylglutamic semialdehyde dehydrogenase (EC 1.2.1.71); astB (STM1306): Succinylarginine dihydrolase (EC 3.5.3.23); astE (STM1307): Succinylglutamate desuccinylase (EC 3.5.1.96).
- glnK-amtB. Site: TGCACCGTCGTGGTGCG at -177 (score 5.2). Genes: glnK (STM0462): nitrogen regulatory protein P-II; amtB (STM0463): Ammonium transporter.
- gltI-gltJ-gltK-gltL. Sites: CGCACCAAAATCGATCA at -211 (score 4); AGCACCTGAACGGTGCA at -189 (score 4.6). Genes: gltI (STM0665): Glutamate-aspartate ABC transporter, substrate-binding component; gltJ (STM0664): Glutamate-aspartate ABC transporter, transmembrane component 1; gltK (STM0663): Glutamate-aspartate ABC transporter, transmembrane component 2; gltL (STM0662): Glutamate-aspartate ABC transporter, ATP-binding component.
- hisJ-hisQ-hisM-hisP. Sites: GGAACTATCACGGTGCA at -211 (score 4.4); TGCACCTTTTTGGTGCA at -182 (score 5.1). Genes: hisJ (STM2354): Histidine ABC transporter, substrate-binding component; hisQ (STM2353): Histidine ABC transporter, transmembrane component 1; hisM (STM2352): Histidine ABC transporter, transmembrane component 2; hisP (STM2351): Histidine ABC transporter, ATP-binding component.
- glnH-glnP-glnQ. Sites: TGCACTAAATCAGTGCC at -172 (score 5.1); TGCCCCAAAACGGTGCG at -159 (score 5.5). Genes: glnH (STM0830): Glutamine ABC transporter, substrate-binding component; glnP (STM0829): Glutamine ABC transporter, transmembrane component; glnQ (STM0828): Glutamine ABC transporter, ATP-binding component.
